Regulation of the Omega-3 Fatty Acid Biosynthetic Pathway in Atlantic Salmon Hepatocytes
Regulation of the Omega-3 Fatty Acid Biosynthetic Pathway in Atlantic Salmon Hepatocytes. Marte Avranden Kjær, et al. PLoS One. 2016;11(12):e0168230. PMC5156434, F3

Data are presented as mean ± SEM (n = 3). Different letters indicate statistical differences (P≤0.05) between concentrations, within each fatty acid.
